Automatic matches of the figure's words to Homo sapiens gene names (unchecked): TAB3, TRAF4, TAB2, IRF3, IRF4

Caption: Simplified reference TLR signaling pathway projected onto putative homologs in Trichoplax sp. H2. True Toll-like receptors are absent but many components of the downstream signaling cascade are present. Support for the presence and homologous function of pathway components is indicated by filled boxes and superscript letters, where 1: is supported by domain composition, 2: is supported by KEGG annotation, 3: is supported by two of either EggNOG OG, OrthoMCL OG or best Swiss-Prot hit, 4: is supported by phylogenetic validation. Uncertainty regarding homology because of missing domains is indicated by a red outline. For example, Trichoplax possesses several IRAK-like genes but all are lacking the DD of true IRAK genes. In the case of the identified NF-κB-like protein, an RHD and ANK repeats are present but a DD is absent. Question marks denote unknown down- or upstream signaling components: Since true Toll-like receptors are absent and a bipartite receptor (extracellular LRR, intracellular TIR/SEFIR) is hypothetical, the recognition part in TLR signaling remains speculative. Similarly, some of the identified TIR domain containing (TIR-DC) proteins may function in TLR signaling as alternative adaptor molecules, but their upstream input as well as their targets have yet to be identified. The function of the missing IκBα ortholog may be fulfilled by other placozoan ANK containing proteins. The MyD88-independent pathway has been omitted since it is assumed to have emerged in chordates. See also Additional files , and
Paper: Innate immunity in the simplest animals – placozoans. Kai Kamm, et al. BMC Genomics. 2019;20:5. PMC6321704, Fig. 1
Pathway figure: Simplified reference TLR signaling pathway projected onto putative homologs in Trichoplax sp
